MNXR199759: reaction in the MetaNetX namespace

Reaction: 2,3-dihydroxy-3-methylbutanoyl-[PCP1 domain within HctF NRPS] (MNXM1562628) + hectochlorin intermediate-[HctE NRPS] (MNXM1562906) = a holo PCP2 domain within [HctE NRPS] (MNXM1562905) + hectochlorin intermediate-[HctF NRPS] 1 (MNXM1562908)
Mass and charge balanced.

The same reaction in each source database:
- MetaCyc RXN-23067: hectochlorin intermediate-[HctE NRPS] + 2,3-dihydroxy-3-methylbutanoyl-[PCP1 domain within HctF NRPS] => a holo PCP2 domain within [HctE NRPS] + hectochlorin intermediate-[HctF NRPS] 1
